UBE2Z: pathway-derived functional interactions
Reactome functional interaction network. Organism: Homo sapiens.

UBE2Z is acted on by [expression control] EP300.
UBE2Z is functionally linked, without direction, to [same complex, shared input] RPS27A, UBA52, UBB, UBC.
UBE2Z is functionally linked, without direction, to [shared input] UBA6.